Caption: Model for phosphatidylcholine biosynthesis in B. suis biovar 2. In the Pcs pathway, the membrane protein Pcs condenses CDP-DAG and choline to generate PC. This choline is taken up by the ChoXWV transporter. Dashed arrows indicate steps for which putative genes have not been identified in Brucella. In the PmtA pathway, three successive methylations catalyzed by PmtA convert PE to PC. PmtA, phospholipid N-methyltransferase; Pcs, phosphatidylcholine synthase; ChoXWV, high-affinity choline transport system; SAM, S-adenosylmethionine; SAH, S-adenosylhomocysteine, CMP; cytidine monophosphate; CDP-DAG, cytidine diphosphate diacylglycerol; PS, phosphatidylserine; PE, phosphatidylethanolamine; MMPE, monomethylphosphatidylethanolamine; DMPE, dimethylphosphatidylethanolamine; PC, phosphatidylcholine.
Paper: The Phospholipid N-Methyltransferase and Phosphatidylcholine Synthase Pathways and the ChoXWV Choline Uptake System Involved in Phosphatidylcholine Synthesis Are Widely Conserved in Most, but Not All Brucella Species. Beatriz Aragón-Aranda, et al. Front Microbiol. 2021;12:614243. PMC8371380, F1
Pathway figure: Phospholipid N-Methyltransferase and Phosphatidylcholine Synthase Pathways and the ChoXWV Choline Uptake System Involved in Phosphatidylcholine Synthesis Are Widely Conserved in Most, but Not All Brucella Species
